Working model
miR-146a is upregulated during retinal pigment epithelium (RPE)/choroid aging in mice and represses IL-6 and VEGF-A expression in RPE cells. Yi Hao, et al. J Clin Exp Ophthalmol. 2016 Jun;7(3):562. PMC5130286, F3

Working model. In this model, RPE/choroid aging induces the expression of miR-146a, which in turn represses the IL-6 and VEGF-A expression in RPE cells. Therefore miR-146a functions to alleviate the inflammatory and angiogenic response in the aging RPE/choroid. Regulation of IL-6 and VEGF-A is likely mediated by its target genes IRAK1, TRAF6, which function in the NFκB pathway.

Candidate Homo sapiens genes, from OCR of the figure and alias matching: RPE, IRAK1, TRAF6, VEGFA
